Organism: Homo sapiens

Regulation collected from pathway and interaction resources:
- ATM (Serine-protein kinase ATM) acts on [this gene product] [SPIKE; PMID 17525332]
- FOXP3 (Forkhead box protein P3) regulates transcription of [this gene product] [HTRIdb; PMID 20554955]

Intercellular roles and location: intracellular

Target: ZNF180
Identifier: Q9UJW8
Protein name: Zinc finger protein 180